CP 154526
Rattus norvegicus, Comparative Toxicogenomics Database, MeSH C101628

Interactions in context:
- CP 154526 binds to and results in decreased activity of CRHR1 protein (PMID 17119930)
- [CP 154526 binds to and results in decreased activity of CRHR1 protein] inhibits the reaction [Morphine deficiency affects the abundance of Norepinephrine] (PMID 24398105)
- [CP 154526 binds to and results in decreased activity of CRHR1 protein] inhibits the reaction [Morphine deficiency results in increased phosphorylation of MAPK1 protein] (PMID 24398105)
- [CP 154526 binds to and results in decreased activity of CRHR1 protein] inhibits the reaction [Morphine deficiency results in increased phosphorylation of MAPK3 protein] (PMID 24398105)
- [CP 154526 binds to and results in decreased activity of CRHR1 protein] inhibits the reaction [Morphine deficiency results in increased phosphorylation of TH protein] (PMID 24398105)
- [CP 154526 binds to and results in decreased activity of CRHR1 protein] inhibits the reaction [Morphine deficiency results in increased secretion of POMC protein modified form] (PMID 24398105)
- [CP 154526 binds to and results in decreased activity of CRHR1 protein] inhibits the reaction [Naloxone affects the abundance of Norepinephrine] (PMID 24398105)
- [CP 154526 binds to and results in decreased activity of CRHR1 protein] inhibits the reaction [Naloxone results in increased phosphorylation of TH protein] (PMID 24398105)
- [CP 154526 binds to and results in decreased activity of CRHR1 protein] inhibits the reaction [Naloxone results in increased secretion of POMC protein modified form] (PMID 24398105)
- [CP 154526 binds to and results in decreased activity of CRHR1 protein] which results in decreased susceptibility to Methamphetamine (PMID 17119930)
- [CP 154526 binds to and results in decreased activity of CRHR1 protein] which results in decreased susceptibility to Morphine deficiency (PMID 24398105)
- [CP 154526 binds to and results in decreased activity of CRHR1 protein] which results in decreased susceptibility to Naloxone (PMID 24398105)

Effects on cell and tissue processes:
- [CP 154526 binds to and results in decreased activity of CRHR1 protein] inhibits the reaction [Morphine deficiency affects norepinephrine metabolic process], in Plasma (PMID 24398105)
- [CP 154526 binds to and results in decreased activity of CRHR1 protein] inhibits the reaction [Naloxone affects norepinephrine metabolic process], in Plasma (PMID 24398105)
- [CP 154526 binds to and results in decreased activity of CRHR1 protein] promotes the reaction [Morphine deficiency affects positive regulation of corticosterone secretion], in Plasma (PMID 24398105)
- [CP 154526 binds to and results in decreased activity of CRHR1 protein] promotes the reaction [Naloxone affects positive regulation of corticosterone secretion], in Plasma (PMID 24398105)
- [CP 154526 binds to and results in decreased activity of CRHR1 protein] inhibits the reaction [Morphine deficiency affects positive regulation of corticotropin secretion], in Plasma (PMID 24398105)
- [CP 154526 binds to and results in decreased activity of CRHR1 protein] inhibits the reaction [Naloxone affects positive regulation of corticotropin secretion], in Plasma (PMID 24398105)
- [CP 154526 binds to and results in decreased activity of CRHR1 protein] inhibits the reaction [Morphine deficiency affects positive regulation of peptidyl-serine phosphorylation], in Heart Ventricles (PMID 24398105)
- [CP 154526 binds to and results in decreased activity of CRHR1 protein] inhibits the reaction [Naloxone affects positive regulation of peptidyl-serine phosphorylation], in Heart Ventricles (PMID 24398105)
